RHEA:51424: a cytidine in 18S rRNA + acetyl-CoA + ATP + H2O = an N(4)-acetylcytidine in 18S rRNA + ADP + phosphate + CoA + H(+)

Left side:
- a cytidine in 18S rRNA: GENERIC:13575; reactive part CMP residue (CHEBI:82748)
- acetyl-CoA [acetyl-CoA(4−)]: CHEBI:57288; formula C23H34N7O17P3S, charge -4; SMILES CC(=O)SCCNC(=O)CCNC(=O)[C@H](O)C(C)(C)COP(=O)([O-])OP(=O)([O-])OC[C@H]1O[C@@H](n2cnc3c(N)ncnc32)[C@H](O)[C@@H]1OP(=O)([O-])[O-]
- ATP [ATP(4−)]: CHEBI:30616; formula C10H12N5O13P3, charge -4; SMILES Nc1ncnc2c1ncn2[C@@H]1O[C@H](COP(=O)([O-])OP(=O)([O-])OP(=O)([O-])[O-])[C@@H](O)[C@H]1O
- H2O [water]: CHEBI:15377; formula H2O, charge 0; SMILES O
Right side:
- an N(4)-acetylcytidine in 18S rRNA: GENERIC:13576; reactive part N(4)-acetylcytidine 5'-phosphate residue (CHEBI:74900)
- ADP [ADP(3−)]: CHEBI:456216; formula C10H12N5O10P2, charge -3; SMILES Nc1ncnc2c1ncn2[C@@H]1O[C@H](COP(=O)([O-])OP(=O)([O-])[O-])[C@@H](O)[C@H]1O
- phosphate [hydrogenphosphate]: CHEBI:43474; formula HO4P, charge -2; SMILES O=P([O-])([O-])O
- CoA [coenzyme A(4−)]: CHEBI:57287; formula C21H32N7O16P3S, charge -4; SMILES CC(C)(COP(=O)([O-])OP(=O)([O-])OC[C@H]1O[C@@H](n2cnc3c(N)ncnc32)[C@H](O)[C@@H]1OP(=O)([O-])[O-])[C@@H](O)C(=O)NCCC(=O)NCCS
- H(+) [hydron]: CHEBI:15378; formula H, charge 1; SMILES [H+]
Reaction SMILES (left to right): *O[C@H]1[C@@H](O)[C@H](N2C=CC(N)=NC2=O)O[C@@H]1COP(*)(=O)[O-].CC(=O)SCCNC(=O)CCNC(=O)[C@H](O)C(C)(C)COP(=O)([O-])OP(=O)([O-])OC[C@H]1O[C@@H](N2C=NC3=C2N=CN=C3N)[C@H](O)[C@@H]1OP(=O)([O-])[O-].NC1=NC=NC2=C1N=CN2[C@@H]1O[C@H](COP(=O)([O-])OP(=O)([O-])OP(=O)([O-])[O-])[C@@H](O)[C@H]1O.[H]O[H]>>*O[C@H]1[C@@H](O)[C@H](N2C=CC(NC(C)=O)=NC2=O)O[C@@H]1COP(*)(=O)[O-].NC1=NC=NC2=C1N=CN2[C@@H]1O[C@H](COP(=O)([O-])OP(=O)([O-])[O-])[C@@H](O)[C@H]1O.O=P([O-])([O-])O.CC(C)(COP(=O)([O-])OP(=O)([O-])OC[C@H]1O[C@@H](N2C=NC3=C2N=CN=C3N)[C@H](O)[C@@H]1OP(=O)([O-])[O-])[C@@H](O)C(=O)NCCC(=O)NCCS.[H+]
Status: approved, chemically balanced.
Gene Ontology function: GO:1990883 18S rRNA cytidine N-acetyltransferase activity
Specific form of: a cytidine in RNA + acetyl-CoA + ATP + H2O = an N(4)-acetylcytidine in RNA + ADP + phosphate + CoA + H(+) (RHEA:82211)

Enzymes curated in Swiss-Prot (10 proteins, 9 organisms):
- Homo sapiens (Human): NAT10, RNA cytidine acetyltransferase (Q9H0A0; experimental; PMID:25411247)
- Saccharomyces cerevisiae (strain ATCC 204508 / S288c) (Baker's yeast): KRE33, RNA cytidine acetyltransferase (P53914; experimental; PMID:25086048, PMID:25653167)
- Schizosaccharomyces pombe (strain 972 / ATCC 24843) (Fission yeast): nat10, RNA cytidine acetyltransferase (P87115; experimental; PMID:25402480)
- Achlya ambisexualis (Water mold): RNA cytidine acetyltransferase (P54008; by similarity)
- Arabidopsis thaliana (Mouse-ear cress): At3g57940, RNA cytidine acetyltransferase 2 (Q9M2Q4; by sequence model); At1g10490, RNA cytidine acetyltransferase 1 (Q9XIK4; by sequence model)
- Caenorhabditis elegans: nath-10, RNA cytidine acetyltransferase (O01757; by sequence model)
- Dictyostelium discoideum (Social amoeba): nat10, RNA cytidine acetyltransferase (Q55EJ3; by sequence model)
- Drosophila melanogaster (Fruit fly): l(1)G0020, RNA cytidine acetyltransferase (Q9W3C1; by sequence model)
- Mus musculus (Mouse): Nat10, RNA cytidine acetyltransferase (Q8K224; by sequence model)

Literature: PMID:25086048, PMID:25402480, PMID:25653167
